Reaction catalysed:
- D-ribose(out) + ATP + H2O = D-ribose(in) + ADP + phosphate + H(+)
Rhea reactions: D-ribose(out) + ATP + H2O = D-ribose(in) + ADP + phosphate + H(+) (RHEA:29903)

Swiss-Prot proteins (130 in 85 organisms):
- Agrobacterium fabrum (strain C58 / ATCC 33970) (Agrobacterium tumefaciens (strain C58)): rbsA1 (Q8UA86), rbsA2 (Q8U949), Atu2819 (Q8UBN2), Atu3371 (Q8UAK2), Atu3818 (Q8U9B0)
- Albidiferax ferrireducens (strain ATCC BAA-621 / DSM 15236 / T118) (Rhodoferax ferrireducens): Rfer_3129 (Q21TR5)
- Aliivibrio fischeri (strain ATCC 700601 / ES114) (Vibrio fischeri): rbsA (Q5E4V6)
- Bacillus anthracis: rbsA (Q81V36)
- Bacillus cereus (strain ATCC 10987 / NRS 248): rbsA (Q73DH7)
- Bacillus cereus (strain ATCC 14579 / DSM 31 / CCUG 7414 / JCM 2152 / NBRC 15305 / NCIMB 9373 / NCTC 2599 / NRRL B-3711): rbsA (Q81HW8)
- Bacillus cereus (strain ZK / E33L): rbsA (Q63FX9)
- Bacillus licheniformis (strain ATCC 14580 / DSM 13 / JCM 2505 / CCUG 7422 / NBRC 12200 / NCIMB 9375 / NCTC 10341 / NRRL NRS-1264 / Gibson 46): rbsA (Q65E55)
- Bacillus subtilis (strain 168): rbsA (P36947)
- Bacillus thuringiensis subsp. konkukian (strain 97-27): rbsA (Q6HNE7)
- Burkholderia ambifaria (strain ATCC BAA-244 / DSM 16087 / CCUG 44356 / LMG 19182 / AMMD) (Burkholderia cepacia (strain AMMD)): rbsA1 (Q0BFU0), rbsA2 (Q0B7X0), Bamb_1228 (Q0BGD7), Bamb_1305 (Q0BG60), Bamb_4447 (Q0B775)
- Burkholderia cenocepacia (strain HI2424): rbsA1 (A0K718), rbsA2 (A0B1M7), Bcen2424_1425 (A0K6Q0), Bcen2424_5039 (A0B297), Bcen2424_6709 (A0KE25)
- Burkholderia lata (strain ATCC 17760 / DSM 23089 / LMG 22485 / NCIMB 9086 / R18194 / 383): rbsA1 (Q39GY8), rbsA2 (Q398W2), Bcep18194_B0624 (Q399X3), Bcep18194_A4569 (Q39HA1)
- Burkholderia mallei (strain ATCC 23344): rbsA (Q62K91)
- Burkholderia orbicola (strain AU 1054): rbsA1 (Q1BWN5), rbsA2 (Q1BPL3), Bcen_0943 (Q1BX03), Bcen_3328 (Q1BQ82), Bcen_6474 (Q1BGC0)
- Burkholderia pseudomallei (strain 1710b): rbsA1 (Q3JSI8), rbsA2 (Q3JHZ1)
- Burkholderia pseudomallei (strain K96243): rbsA (Q63P06)
- Burkholderia thailandensis (strain ATCC 700388 / DSM 13276 / CCUG 48851 / CIP 106301 / E264): rbsA1 (Q2SVU4), rbsA2 (Q2T8T6)
- Caldanaerobacter subterraneus subsp. tengcongensis (strain DSM 15242 / JCM 11007 / NBRC 100824 / MB4) (Thermoanaerobacter tengcongensis): rbsA (Q8RD43), TTE0763 (Q8RBQ1)
- Cereibacter sphaeroides (strain ATCC 17023 / DSM 158 / JCM 6121 / CCUG 31486 / LMG 2827 / NBRC 12203 / NCIMB 8253 / ATH 2.4.1.) (Rhodobacter sphaeroides): rbsA (Q3J3V9)
- Chelativorans sp. (strain BNC1): rbsA (Q11C01)
- Chromobacterium violaceum (strain ATCC 12472 / DSM 30191 / JCM 1249 / CCUG 213 / NBRC 12614 / NCIMB 9131 / NCTC 9757 / MK): rbsA (Q7NTN6)
- Clostridium perfringens (strain 13 / Type A): rbsA (Q8XJX3)
- Clostridium perfringens (strain ATCC 13124 / DSM 756 / JCM 1290 / NCIMB 6125 / NCTC 8237 / Type A): rbsA (Q0TPX5)
- Clostridium perfringens (strain SM101 / Type A): rbsA (Q0SSJ0)
- Clostridium tetani (strain Massachusetts / E88): rbsA (Q891M1)
- Corynebacterium glutamicum (strain ATCC 13032 / DSM 20300 / JCM 1318 / BCRC 11384 / CCUG 27702 / LMG 3730 / NBRC 12168 / NCIMB 10025 / NRRL B-2784 / 534): rbsA (Q8NR12)
- Deinococcus geothermalis (strain DSM 11300 / CIP 105573 / AG-3a): rbsA (Q1J3P2)
- Escherichia coli (strain K12): rbsA (P04983)
- Escherichia coli (strain UTI89 / UPEC): rbsA (Q1R4I3)
- Escherichia coli O157:H7: rbsA1 (Q8XAW7), rbsA2 (Q8X5Q4)
- Escherichia coli O6:H1 (strain CFT073 / ATCC 700928 / UPEC): rbsA (Q8FBS3)
- Escherichia coli O6:K15:H31 (strain 536 / UPEC): rbsA (Q0TAW0)
- Geobacillus kaustophilus (strain HTA426): rbsA (Q5KUX3), GK1894 (Q5KYQ7)
- Haemophilus influenzae (strain 86-028NP): rbsA (Q4QN44)
- Haemophilus influenzae (strain ATCC 51907 / DSM 11121 / KW20 / Rd): rbsA (P44735)
- Hahella chejuensis (strain KCTC 2396): rbsA (Q2SJ99), HCH_01167 (Q2SMT0)
- Halalkalibacterium halodurans (strain ATCC BAA-125 / DSM 18197 / FERM 7344 / JCM 9153 / C-125) (Bacillus halodurans): rbsA (Q9K6J9), BH2322 (Q9KAG5)
- Jannaschia sp. (strain CCS1): rbsA (Q28P50)
- Lacticaseibacillus paracasei (strain ATCC 334 / BCRC 17002 / CCUG 31169 / CIP 107868 / KCTC 3260 / NRRL B-441) (Lactobacillus paracasei): rbsA (Q03CA4)
- Lactococcus lactis subsp. cremoris (strain SK11): rbsA (Q02XM9)
- Lactococcus lactis subsp. lactis (strain IL1403) (Streptococcus lactis): rbsA (Q9CF44)
- Mesorhizobium japonicum (strain LMG 29417 / CECT 9101 / MAFF 303099) (Mesorhizobium loti (strain MAFF 303099)): rbsA1 (Q98K15), rbsA2 (Q987E7)
- Oceanobacillus iheyensis (strain DSM 14371 / CIP 107618 / JCM 11309 / KCTC 3954 / HTE831): rbsA (Q8ENB3)
- Paraburkholderia xenovorans (strain LB400): rbsA (Q13LX0), Bxeno_C1272 (Q13FD9)
- Pasteurella multocida (strain Pm70): rbsA1 (Q9CP98), rbsA2 (Q9CL63)
- Pectobacterium atrosepticum (strain SCRI 1043 / ATCC BAA-672) (Erwinia carotovora subsp. atroseptica): rbsA (Q6DB87)
- Photobacterium profundum (strain SS9): rbsA (Q6LH11)
- Photorhabdus laumondii subsp. laumondii (strain DSM 15139 / CIP 105565 / TT01) (Photorhabdus luminescens subsp. laumondii): rbsA (Q7NA79)
- Pseudomonas fluorescens (strain ATCC BAA-477 / NRRL B-23932 / Pf-5): PFL_2594 (Q4KDI2)
- Pseudomonas putida (strain ATCC 47054 / DSM 6125 / CFBP 8728 / NCIMB 11950 / KT2440): rbsA (Q88J90)
- Pseudomonas savastanoi pv. phaseolicola (strain 1448A / Race 6) (Pseudomonas syringae pv. phaseolicola (strain 1448A / Race 6)): PSPPH_3184 (Q48GY7)
- Pseudomonas syringae pv. syringae (strain B728a): Psyr_3264 (Q4ZRC6)
- Pseudomonas syringae pv. tomato (strain ATCC BAA-871 / DC3000): PSPTO_3489 (Q87ZE0)
- Ralstonia nicotianae (strain ATCC BAA-1114 / GMI1000) (Ralstonia solanacearum): RSc1242 (Q8Y003)
- Rhizobium etli (strain ATCC 51251 / DSM 11541 / JCM 21823 / NBRC 15573 / CFN 42): rbsA1 (Q2K9A3), rbsA2 (Q2K204), rbsA3 (Q2K0S7), RHE_CH01212 (Q2KAW9), RHE_CH03989 (Q2K353)
- Rhizobium johnstonii (strain DSM 114642 / LMG 32736 / 3841) (Rhizobium leguminosarum bv. viciae): rbsA1 (Q1MHS1), rbsA2 (Q1M5X4), rbsA3 (Q1M360), RL4654 (Q1MAA2)
- Rhizobium meliloti (strain 1021) (Ensifer meliloti) (Sinorhizobium meliloti): rbsA1 (Q92S10), rbsA2 (Q92W60), rbsA3 (Q92UI2), R02565 (Q92MP8), RB1420 (Q92TS8)
- Rhodococcus jostii (strain RHA1): rbsA (Q0S9A4)
- Rhodopirellula baltica (strain DSM 10527 / NCIMB 13988 / SH1): rbsA (Q7UU57)
- Roseobacter denitrificans (strain ATCC 33942 / OCh 114) (Erythrobacter sp. (strain OCh 114)) (Roseobacter denitrificans): rbsA (Q164K3)
- Rubrobacter xylanophilus (strain DSM 9941 / JCM 11954 / NBRC 16129 / PRD-1): rbsA1 (Q1AXG5), rbsA2 (Q1AVD3), rbsA3 (Q1ARR5)
- Ruegeria sp. (strain TM1040) (Silicibacter sp.): rbsA (Q1GHE5)
- Salmonella choleraesuis (strain SC-B67): rbsA (Q57HW1)
- Salmonella paratyphi A (strain ATCC 9150 / SARB42): rbsA (Q5PJX5)
- Salmonella typhi: rbsA (Q8Z2R4)
- Salmonella typhimurium (strain LT2 / SGSC1412 / ATCC 700720): rbsA (Q8ZKV9)
- Shigella dysenteriae serotype 1 (strain Sd197): rbsA (Q329G7)
- Shigella sonnei (strain Ss046): rbsA (Q3YVK8)
- Shouchella clausii (strain KSM-K16) (Alkalihalobacillus clausii): rbsA (Q5WC31)
- Streptococcus agalactiae serotype III (strain NEM316): rbsA (Q8E7N9)
- Streptococcus agalactiae serotype Ia (strain ATCC 27591 / A909 / CDC SS700): rbsA (Q3K3R2)
- Streptococcus agalactiae serotype V (strain ATCC BAA-611 / 2603 V/R): rbsA (Q8E281)
- Streptomyces avermitilis (strain ATCC 31267 / DSM 46492 / JCM 5070 / NBRC 14893 / NCIMB 12804 / NRRL 8165 / MA-4680): rbsA1 (Q82CM5), rbsA2 (Q825P1)
- Streptomyces coelicolor (strain ATCC BAA-471 / A3(2) / M145): rbsA1 (Q8CK44), rbsA2 (Q9RDI1)
- Thermotoga maritima (strain ATCC 43589 / DSM 3109 / JCM 10099 / NBRC 100826 / MSB8): rbsA1 (Q9WXX0), rbsA2 (Q9X051)
- Trichormus variabilis (strain ATCC 29413 / PCC 7937) (Anabaena variabilis): rbsA (Q3MB44)
- Vibrio cholerae serotype O1 (strain ATCC 39315 / El Tor Inaba N16961): rbsA (Q9KN37)
- Vibrio parahaemolyticus serotype O3:K6 (strain RIMD 2210633): rbsA (Q87H79)
- Vibrio vulnificus (strain CMCP6): rbsA (Q8D7T7)
- Vibrio vulnificus (strain YJ016): rbsA (Q7MEV1)
- Yersinia pestis: rbsA (Q7CG00)
- Yersinia pestis bv. Antiqua (strain Antiqua): rbsA (Q1C1B8)
- Yersinia pestis bv. Antiqua (strain Nepal516): rbsA (Q1CDJ0)
- Yersinia pseudotuberculosis serotype I (strain IP32953): rbsA (Q664G2)

This is EC 7.5.2.7, ABC-type D-ribose transporter.
Other names: D-ribose ABC transporter; D-ribose transporting ATPase
Class: Translocases (EC 7.-.-.-) > Catalysing the translocation carbohydrates and their derivatives (EC 7.5.-.-) > Linked to the hydrolysis of a nucleoside triphosphate (EC 7.5.2.-)
Comments:
- ATP-binding cassette (ABC) type transporter, characterized by the presence of two similar ATP-binding domains/proteins and two integral membrane domains/proteins.
- A bacterial enzyme that interacts with an extracytoplasmic substrate binding protein and mediates the high affinity uptake of D-ribose.
